Olfr1392 (MGI:MGI:3031226)
Organism: Mus musculus
Type: Gene Ontology causal activity model

Annotated activities:
- Or2y1f acts causally upstream of or within sensory perception of smell [sequence alignment: PMID 14611657]
- Or2y1f acts causally upstream of or within G protein-coupled receptor signaling pathway [sequence alignment: PMID 14611657]
- Or2y1f has olfactory receptor activity [sequence alignment: PMID 14611657]
Other statements:
- Or2y1f (located in membrane) [sequence alignment: PMID 14611657]